A KEGG ortholog group

Reactions catalysed
* Acetyl-CoA + (3S)-3,6-Diaminohexanoate <=> CoA + (3S)-6-Acetamido-3-aminohexanoate (R11701)

Functional classification
* KEGG Orthology (KO) > Not Included in Pathway or Brite > Unclassified: metabolism > Enzymes with EC numbers
* Enzymes > 2. Transferases > 2.3  Acyltransferases > 2.3.1  Transferring groups other than aminoacyl groups > 2.3.1.264  this ortholog

This ortholog is beta-lysine N6-acetyltransferase.
KEGG ortholog K21935
Symbol: ablB
EC: 2.3.1.264

Genes in model organisms
* Bacillus subtilis subsp. subtilis 168: yodP

References
* Pfluger K et al. Lysine-2,3-aminomutase and beta-lysine acetyltransferase genes of methanogenic archaea are salt induced and are essential for the biosynthesis of Nepsilon-acetyl-beta-lysine and growth at high salinity. Appl Environ Microbiol 69:6047-55 (2003) doi:10.1128/AEM.69.10.6047-6055.2003
* Muller S et al. Bacterial abl-like genes: production of the archaeal osmolyte N(epsilon)-acetyl-beta-lysine by homologous overexpression of the yodP-kamA genes in Bacillus subtilis. Appl Microbiol Biotechnol 91:689-97 (2011) doi:10.1007/s00253-011-3301-8
